Pathway: biphenyl degradation
Organism: Delftia acidovorans (Pseudomonas acidovorans) (Comamonas acidovorans)

Class: Xenobiotic degradation

Sub-pathway: 2-hydroxy-2,4-pentadienoate and benzoate from biphenyl
Step 4 of 4: 2-hydroxy-6-oxo-6-phenylhexa-2,4-dienoate hydrolase, gene bphD, UniProt Q8KRD3, EC 3.7.1.8
  2,6-dioxo-6-phenylhexa-3-enoate + H2O = 2-oxopent-4-enoate + benzoate + H(+) [RHEA:17161]
  Function: Catalyzes an unusual C-C bond hydrolysis of 2-hydroxy-6-oxo-6-phenylhexa-2,4-dienoic acid (HOPDA) to produce benzoic acid and 2-hydroxy-2,4-pentadienoic acid (HPD).
  Evidence for the pathway: by sequence model
